A drug

[Properties]
- Formula: C4730H7216N1268O1428S32
- Exact mass: 105652.2076
- Mol weight: 105717.68
- Type: Peptide Monoclonal antibody
- Sequence: EVQLLESGGG EVQPGGSLRL SCAASGLTFP NYGMGWFRQA PGKEREFVSA IYWSGGTVYY AESVKGRFTI SRDNAKNTLY LQMSSLRAED TAVYYCAVTI RGAATQTWKY DYWGQGTLVT VKPGGSGGSE VQLLESGGGE VQPGGSLRLS CAASGLTFPN YGMGWFRQAP GKEREFVSAI YWSGGTVYYA ESVKGRFTIS RDNAKNTLYL QMSSLRAEDT AVYYCAVTIR GAATQTWKYD YWGQGTLVTV KPGGGGDKTH TCPPCPAPGG PSVFLFPPKP KDTLMISRTP EVTCVVVDVS HEDPEVKFNW YVDGVEVHNA KTKPREEQYN STYRVVSVLT VLHQDWLNGK EYKCKVSNKA LPAPIEKTIS KAKGQPREPQ VYTLPPSRDE LTKNQVSLTC LVKGFYPSDI AVEWESNGQP ENNYKTTPPV LDSDGSFFLY SKLTVDKSRW QQGNVFSCSV MHEALHNHYT QKSLSLSPGK (Disulfide bridge: 22-96, 151-225, 262-262', 265-265', 294-354, 400-458, 22'-96', 151'-225', 294'-354', 400'-458')

[Efficacy]
- Antineoplastic, Death receptor 5 agonit

[Targets]
- TNFRSF10B (TRAILR2, CD262)

[Pathways of the targets]
- Cytokine-cytokine receptor interaction (hsa04060)
- p53 signaling pathway (hsa04115)
- Apoptosis (hsa04210)
- Necroptosis (hsa04217)
- Natural killer cell mediated cytotoxicity (hsa04650)

The drug described above: Ozekibart (USAN)
KEGG drug D12458

[Classification]
- Target-based classification of drugs > Signaling molecules and receptors > Cytokine receptors > Tumor necrosis factor receptors > TNFRSF10B (TRAILR2, CD262)

[Cross-references]
- CAS: 2539847-03-3
- PubChem: 497620871
